Heme O biosynthesis in Pseudoalteromonas atlantica (strain T6c / ATCC BAA-1087)

Class: Porphyrin-containing compound metabolism

Sub-pathway: heme O from protoheme
Step 1 of 1: Protoheme IX farnesyltransferase 1, gene cyoE1 (Patl_1294), UniProt Q15WB8, EC 2.5.1.141
  heme b + (2E,6E)-farnesyl diphosphate + H2O = Fe(II)-heme o + diphosphate [RHEA:28070]
  Location: Cell inner membrane; Multi-pass membrane protein
  Evidence for the pathway: by sequence model
Step 1 of 1: Protoheme IX farnesyltransferase 2, gene cyoE2 (Patl_4238), UniProt Q15N01, EC 2.5.1.141
  heme b + (2E,6E)-farnesyl diphosphate + H2O = Fe(II)-heme o + diphosphate [RHEA:28070]
  Location: Cell inner membrane; Multi-pass membrane protein
  Evidence for the pathway: by sequence model
